Organisms with evidence: Staphylococcus aureus, Synechocystis sp. PCC 6803, Arabidopsis thaliana
Source: MetaCyc
The source copy stores no step order; order and directions below are inferred from shared metabolites.

Steps:
1. UDP-α-D-glucose + a 1,2-diacyl-sn-glycerol => a 1,2-diacyl-3-O-(β-D-glucopyranosyl)-sn-glycerol + UDP + H+ (EC 2.4.1.336)
   enzyme: diacylglycerol β-glucosyltransferase [Staphylococcus aureus], encoded by ugtP (SAOUHSC_00953)
   enzyme: monoglucosyldiacylglycerol synthase [Synechocystis sp. PCC 6803], encoded by mgdA (sll1377); cofactors: Mg2+
2. a 1,2-diacyl-3-O-(β-D-glucopyranosyl)-sn-glycerol => a 1,2-diacyl-3-O-(β-D-galactopyranosyl)-sn-glycerol (EC 5.1.3.34)
   enzyme: β-monoglucosyldiacylglycerol epimerase [Synechocystis sp. PCC 6803], encoded by mgdE (sll1376)
3. UDP-α-D-galactose + a 1,2-diacyl-3-O-(β-D-galactopyranosyl)-sn-glycerol => an α,β-digalactosyldiacylglycerol + UDP + H+ (EC 2.4.1.241)
   enzyme: UDP-galactose:MGDG galactosyltransferase [Arabidopsis thaliana], encoded by DGD2 (At4g00550); cofactors: Mg2+; located in chloroplast outer membrane
   enzyme: UDP-galactose:MGDG galactosyltransferase [Arabidopsis thaliana], encoded by DGD1 (At3g11670); located in chloroplast outer membrane
   enzyme: digalactosyldiacylglycerol synthase [Synechocystis sp. PCC 6803], encoded by dgdA (P73948)

Genes (6): ugtP, mgdA, mgdE, DGD2, DGD1, dgdA

The pathway described above is: galactolipid biosynthesis II

Identifier: PWY-7666
Synonyms: galactosylglyceride biosynthesis II
Pathway class: Glycolipid Biosynthesis
Expected taxonomic range: Cyanobacteriota
